DNA methyltransferase inhibition leading to population decline (4)
Adverse outcome pathway 339, AOP-Wiki. Short name: DNMT inhibtion leading to population decline (4)

Events in order:
1. Molecular initiating event: Increase, DNA methyltransferase inhibition [molecular level]
2. Key event: Increase, DNA double-strand breaks [molecular level]
3. Key event: Increase, Caspase transcription [molecular level]
4. Key event: Increase, Ovarian somatic cell apoptosis [cellular level]
5. Key event: Increase, Ovarian follicle breakdown [organ level]
6. Key event: Decrease, Oogenesis [organ level]
7. Adverse outcome: Decrease, Fecundity [individual level]
8. Adverse outcome: Decrease, Population growth rate [population level]

Prototypical stressors: 5-Azacytidine (CAS 320-67-2)

Regulatory relevance (Decrease, Population growth rate):
Maintenance of sustainable fish and wildlife populations (i.e., adequate to ensure long-term delivery of valued ecosystem services) is a widely accepted regulatory goal upon which risk assessments and risk management decisions are based.